Xyloglucans-Galactose-3 (cpd28360) in ModelSEED biochemistry

formula C44H72O38R2, charge 0; SMILES *O[C@@H]1O[C@H](CO)[C@@H](O[C@@H]2O[C@H](CO[C@H]3OC[C@@H](O)[C@H](O)[C@H]3O[C@@H]3O[C@H](O)[C@H](O)[C@H](O)[C@H]3O)[C@@H](O[C@@H]3O[C@H](CO[C@H]4OC[C@@H](O)[C@H](O)[C@H]4O)[C@@H](O[C@@H]4O[C@H](CO[C@H]5OC[C@@H](O)[C@H](O)[C@H]5O)[C@@H](O*)[C@H](O)[C@H]4O)[C@H](O)[C@H]3O)[C@H](O)[C@H]2O)[C@H](O)[C@H]1O

Synonyms: a xyloglucan with galactose side chain at position 3; an XXLG xylogulcan

MetaCyc Xyloglucans-Galactose-3

Formed in:
- UDP-galactose + Xyloglucans-Xylose <=> UDP + Xyloglucans-Galactose-3 (rxn25587)
- Xyloglucans-Xylose + UDP-D-galactopyranose <=> UDP + Xyloglucans-Galactose-3 (rxn44036)
Consumed in:
- UDP-galactose + Xyloglucans-Galactose-3 <=> UDP + Xyloglucans-Galactose-23 (rxn22885)
- Xyloglucans-Galactose-3 + UDP-D-galactopyranose <=> UDP + Xyloglucans-Galactose-23 (rxn44362)